Relations of Homo sapiens Diphosphate in INOH, through Pathway Commons
These relations were computed from reaction records, so a cited paper may support only one of the underlying steps. Where INOH names a whole class, such as kinases, every member is listed, tested or not.

Diphosphate is used to produce 5-O-phosphono-alpha-D-ribofuranosyl diphosphate; L-Fucose 1-phosphate; UTP; Xanthine; adenine; alpha-D-glucose 1-phosphate; hypoxanthine; nicotinic acid D-ribonucleotide; orotic acid.